Entanglement between Mitochondrial DNA and Tumor Metastasis
The Entanglement between Mitochondrial DNA and Tumor Metastasis. Qiwei Wu, et al. Cancers (Basel). 2022 Apr;14(8):1862. PMC9028275, F3

The association between mtDNA and tumor metastasis. (a) Angiogenesis is a rate-limiting factor in tumor growth. Cancer cells carrying the 13885insC mutation of the ND6 subunit have higher spontaneous metastasis potential. A PCR array analysis showed higher levels of VEGF, CCL7 and other metastasis-associated genes. The increase in VEGF and CCL7 levels is obviously an important factor in stimulating tumor blood vessel growth to promote tumor cell invasion, migration and infiltration. (b) EMT is a process in which the epithelial tumor cells lose adhesion ability and cause the migration of mesenchymal cells to promote metastasis and drug resistance. The mtDNA depletion can lead to a loss of characteristic epithelial cell features and to a mesenchymal phenotype being gained. The RAF/MAPK signaling pathway is highly activated and accompanied by the expression of TGF-β. The above suggest that the tumor cells acquire higher invasiveness. The mutations of mtDNA may be accompanied by decreased respiratory enzyme complex activity and mitochondrial dysfunction, which leads to the malignant phenotype of the tumor. (c) Tumor immune escape is a critical step in tumor metastasis and malignant progression. Oxidized mtDNA can be released into the cytoplasm, which induces IFN signals through cGAS-STING-TBK1, thereby upregulating the expression of PD-L1 and IDO-1 to inhibit the activation of T cells. It has been reported that mtDNA stress in HCC cells with increased mitochondrial division significantly increases CCL2 production by activating the TLR9-mediated NF-κB signaling pathway, thereby promoting TAM recruitment and polarization and consequently promoting tumor progression. Mitochondrial DAMP (including mtDNA) can activate neutrophils to generate NETs, which have been shown to promote cancer-related formation and are associated with accelerated metastasis. Immature pDC can recognize the CpG sequence on mtDNA through TLR9, and can induce the production of CD4+CD25+Treg cells after activation and maturation. Treg cells secrete cytokines IL10 and TGF-β, which produce powerful immunosuppressive functions.

Possible Homo sapiens genes, matched automatically to the figure's text: MT-ND6, VEGFA, CCL7, ICAM1, CGAS, TLR9, TAM, PDC
Possible Mus musculus genes, matched automatically to the figure's text: mt-Nd6, Vegfa, Ccl7, Cgas, Id1, Tlr9, Caf, Pdc
